Striated muscle contraction pathway
Homo sapiens pathway, WikiPathways WP383
Classified as: striated muscle cell; regulatory pathway

Muscle contraction is the process where muscle tissue is activated by a signal from the nervous system. In the case of voluntary action, the nervous signals are initiated from the brain by so-called action potentials. With reflexes, these potentials are coming directly from the spinal cord. Striated muscles are a group of muscles also called skeletal and cardiac muscle tissue. 

Proteins on this pathway have targeted assays available via the CPTAC Assay Portal.

Interactions (the order is not curated; it follows the arrows of the diagram):
1. TCAP -> TTN

Also drawn, without a connecting line: Other structural regulatory proteins (MYOM1)

Genes and proteins (38): TNNI3, DES, MYBPC1, TCAP, TNNI1, MYOM1, ACTA2, ACTG1, TNNT1, ACTA1, MYL4, TNNI2, MYBPC3, MYH6, TNNC1, TPM2, TNNC2, VIM, TPM3, MYL3, MYL2, NEB, ACTN3, MYH8, ACTC1, MYH3, TPM4, TTN, TNNT3, TNNT2, MYL9, MYBPC2, DMD, ACTN4, TMOD1, ACTN2, TPM1, MYL1

Diagram labels: Z disk; M disk; A model of triggering of striated muscle; Contraction by Ca2+; Actin
Notes on components:
- TTN: similiar to hs: Q10465